RNH1 (SGD:S000004847)
Organism: Saccharomyces cerevisiae S288C
Type: Gene Ontology causal activity model

Annotated activities:
- RNH1 has RNA-DNA hybrid ribonuclease activity [PMID 7489497]
- RNH1 acts in R-loop processing (occurs in chromatin) [PMID 41236927]
- RNH1 acts causally upstream of or within R-loop processing [PMID 27938663]
- RNH1 acts in RNA catabolic process [PMID 7489497]
Other statements:
- RNH1 (located in cytoplasm) [PMID 14562095]
- RNH1 (located in nucleus) [PMID 14562095]